# small subunit ribosomal protein S28
KEGG ortholog K17407
Symbol: MRPS28

## Pathways
* Ribosome (map03010)

## Diseases
* Combined oxidative phosphorylation deficiency (H00891)

## Functional classification
* KEGG Orthology (KO) > Brite Hierarchies > Protein families: genetic information processing > Ribosome
* Ribosome > Ribosomal proteins > Mitochondria/ Chloroplast > Small subunit
* Ribosomal proteins [br01610.html] > Ribosomal proteins in prokaryotes and eukaryotes

## Genes in model organisms
* Homo sapiens (human): MRPS28
* Mus musculus (house mouse): Mrps28
* Drosophila melanogaster (fruit fly): mRpS28
* Caenorhabditis elegans (nematode): mrps-28
* Rattus norvegicus (rat): Mrps28
* Danio rerio (zebrafish): mrps28

## Cross-references
* GO: 0005763

## References
* Cavdar Koc E et al. The small subunit of the mammalian mitochondrial ribosome. Identification of the full complement of ribosomal proteins present. J Biol Chem 276:19363-74 (2001) PMID:11279123
